EC 3.5.4.28: S-adenosylhomocysteine deaminase (BRENDA)
BRENDA pathways: methionine metabolism
KEGG pathways: Cysteine and methionine metabolism
MetaCyc pathways: L-methionine degradation I (to L-homocysteine); S-adenosyl-L-methionine salvage II

Protein in Methanocaldococcus jannaschii: dadD (Q58936) [Miller 2013]
Substrates and products in Methanocaldococcus jannaschii: S-adenosyl-L-homocysteine + H2O -> adenosine + L-homocysteine (catalytic efficiency of the enzyme for 5'-deoxyadenosine is 1000fold higher than for S-methyl-5'-thioadenosine, and 10000fold higher than with S-adenosyl-L-homocysteine or adenosine) [Miller 2013]
Metals and ions in Methanocaldococcus jannaschii: Fe2+ (the activity found in the enzymes expressed with added Zn(II) and added Fe(II) are 2fold higher than when expressed with Ni(II) or without additional metal) [Miller 2013]; metal-dependent enzyme. The metal can not be removed from the enzyme nor can the nature of the catalytic metal be established. Dialysis of the wild-type enzyme for 3 days against a dipicolinic acid containing buffer fails to show any lowering enzyme activity, again indicating that chelation is not able to remove the bound metal in the active site. The catalytic metal is not removed by EDTA [Miller 2013]; Ni2+ (the activity found in the enzymes expressed with added Zn(II) and added Fe(II) are 2fold higher than when expressed with Ni(II) or without additional metal) [Miller 2013]; Zn2+ (the activity found in the enzymes expressed with added Zn(II) and added Fe(II) are 2fold higher than when expressed with Ni(II) or without additional metal) [Miller 2013]
Activators (+) in Methanocaldococcus jannaschii: EDTA (stimulates) [Miller 2013]
KM in Methanocaldococcus jannaschii: 0.16 mM for S-adenosyl-L-homocysteine (pH and temperature not specified in the publication, mutant enzyme Y136R) [Miller 2013]; 0.4 mM for S-adenosyl-L-homocysteine (pH and temperature not specified in the publication, mutant enzyme Y136R/E150R) [Miller 2013]; 1.1 mM for S-adenosyl-L-homocysteine (pH and temperature not specified in the publication, wild-type enzyme) [Miller 2013]; 3.9 mM for S-adenosyl-L-homocysteine (pH and temperature not specified in the publication, mutant enzyme E150R) [Miller 2013]
kcat in Methanocaldococcus jannaschii: 2.1 s-1 for S-adenosyl-L-homocysteine (pH and temperature not specified in the publication, mutant enzyme Y136R/E150R) [Miller 2013]; 2.7 s-1 for S-adenosyl-L-homocysteine (pH and temperature not specified in the publication, mutant enzyme Y136R) [Miller 2013]; 58.2 s-1 for S-adenosyl-L-homocysteine (pH and temperature not specified in the publication, mutant enzyme E150R) [Miller 2013]; 1300 s-1 for S-adenosyl-L-homocysteine (pH and temperature not specified in the publication, wild-type enzyme) [Miller 2013]
kcat/KM in Methanocaldococcus jannaschii: 5.3 mM-1 s-1 for S-adenosyl-L-homocysteine (pH and temperature not specified in the publication, mutant enzyme Y136R/E150R) [Miller 2013]; 21 mM-1 s-1 for S-adenosyl-L-homocysteine (pH and temperature not specified in the publication, mutant enzyme E150R) [Miller 2013]; 230 mM-1 s-1 for S-adenosyl-L-homocysteine (pH and temperature not specified in the publication, mutant enzyme Y136R) [Miller 2013]; 4400 mM-1 s-1 for S-adenosyl-L-homocysteine (pH and temperature not specified in the publication, wild-type enzyme) [Miller 2013]
Function in Methanocaldococcus jannaschii: metabolism (the enzyme is involved in the recycling of 5'-deoxyadenosine, whereupon the 5'-deoxyribose moiety of 5'-deoxyinosine is further metabolized to deoxyhexoses used for the biosynthesis of aromatic amino acids in methanogens) [Miller 2013]
Variants in Methanocaldococcus jannaschii: C294S (the wild-type and the C294S mutant strains are stable after heating for 10 min at 60°C) [Miller 2013]; E150R (less thermostable than wild-type enzyme, stable for 10 min at 50°C) [Miller 2013]; Y136R (less thermostable than wild-type enzyme, stable for 10 min at 50°C) [Miller 2013]; Y136R/E150R (no activity with adenosine) [Miller 2013]
Subunits in Methanocaldococcus jannaschii: tetramer (4 * 57500) [Miller 2013]
Molecular weight in Methanocaldococcus jannaschii: 57500 Da (4 * 57500) [Miller 2013]; 230000 Da (gel filtration) [Miller 2013]
Thermal stability in Methanocaldococcus jannaschii: 50 °C (10 min, mutant enzyme Y136R/E150R loses 65% of its activity, mutant enzyme Y136R loses 20% of its activity, mutant enzyme E150R loses% of its activity) [Miller 2013]; 60 °C (10 min, wild-type enzyme loses 10% of its activity, mutant enzyme Y136R loses 60% of its activity, mutant enzyme E150R loses 75% of its activity) [Miller 2013]; 70 °C (10 min, mutant enzyme loses 66% of its activity) [Miller 2013]
Cloning in Methanocaldococcus jannaschii: expression in Escherichia coli [Miller 2013]
Names used in Methanocaldococcus jannaschii: MJ1541 (locus name) [Miller 2013]

Protein in Streptomyces albus: ATCC 13257 [Zulty 1989]
Natural substrates and products in Streptomyces albus: S-adenosyl-L-homocysteine + H2O -> adenosine + L-homocysteine (major route of S-adenosylhomocysteine metabolism) [Zulty 1989]
Substrates and products in Streptomyces albus: S-adenosyl-L-homocysteine + H2O -> adenosine + L-homocysteine [Zulty 1989]
Inhibitors (-) in Streptomyces albus: 1,10-phenanthroline (1 mM, 45% loss of activity. 1 mM, 91% loss of activity) [Zulty 1989]; Deoxycoformycin [Zulty 1989]; not inhibited by metal chelators, iodoacetamide and NEM [Zulty 1989]; PCMB (0.1 mM, 40% loss of activity) [Zulty 1989]
KM in Streptomyces albus: 2.5 mM for S-adenosyl-L-homocysteine [Zulty 1989]
kcat in Streptomyces albus: 26 s-1 for S-adenosyl-L-homocysteine [Zulty 1989]
Specific activity in Streptomyces albus: 15.4 µmol/min/mg [Zulty 1989]
Subunits in Streptomyces albus: monomer (1 * 56100, SDS-PAGE) [Zulty 1989]
Molecular weight in Streptomyces albus: 56100 Da (1 * 56100, SDS-PAGE) [Zulty 1989]; 58300 Da (sucrose density gradient centrifugation) [Zulty 1989]
pH optimum in Streptomyces albus: 7 [Zulty 1989]
pH range in Streptomyces albus: 6.5-7.5 (more than 90% of activity maximum at pH 6.5 and 7.5, rapid drop of activity below pH 6.0 and above 9.0) [Zulty 1989]
Temperature optimum in Streptomyces albus: 37 °C [Zulty 1989]
Thermal stability in Streptomyces albus: 23 °C (stable at room temperature in presence of 1 mM DTT) [Zulty 1989]
Stability in Streptomyces albus: unstable to freezing and thawing [Zulty 1989]

Protein in Methanocaldococcus jannaschii DSM 2661: dadD (Q58936) [Miller 2013]
Substrates and products in Methanocaldococcus jannaschii DSM 2661: S-adenosyl-L-homocysteine + H2O -> adenosine + L-homocysteine (catalytic efficiency of the enzyme for 5'-deoxyadenosine is 1000fold higher than for S-methyl-5'-thioadenosine, and 10000fold higher than with S-adenosyl-L-homocysteine or adenosine) [Miller 2013]

References:
[Zulty 1989] Zulty, J.J.; Speedie, M.K. Purification and characterization of S-adenosylhomocysteine deaminase from streptonigrin-producing Streptomyces flocculus (1989), J. Bacteriol., 171, 6840-6844.
[Miller 2013] Miller, D.; O'Brien, K.; Xu, H.; White, R.H. Identification of a 5'-deoxyadenosine deaminase in Methanocaldococcus jannaschii and its possible role in recycling the radical S-adenosylmethionine enzyme reaction product 5'-deoxyadenosine (2013), J. Bacteriol., 196, 1064-1072.